Causal activity model. Organism: Homo sapiens.

1. protein-membrane adaptor activity, enabled by membrane protein complex (made of MOSPD1, MOSPD3) [mutant phenotype: PMID 42842923]
   input: ATG2B [PMID 42842923]
   occurs in: endoplasmic reticulum membrane [PMID 42842923]
   part of: autophagosome assembly [PMID 42842923]
   directly positively regulates (+) step 4 (ATG2B phosphatidylethanolamine transfer activity) [direct assay, mutant phenotype: PMID 42842923]
2. protein-membrane adaptor activity, enabled by WDR45 [direct assay: PMID 31721365]
   input: ATG2B [PMID 31721365]
   occurs in: phagophore assembly site [PMID 30843302]
   part of: autophagosome assembly [PMID 30843302]
   directly positively regulates (+) step 4 (ATG2B phosphatidylethanolamine transfer activity) [direct assay: PMID 31721365]
3. protein-membrane adaptor activity, enabled by TRAPPC11 [mutant phenotype: PMID 30843302]
   occurs in: phagophore assembly site [PMID 30843302]
   part of: autophagosome assembly [PMID 30843302]
   is causally upstream of, positive effect (+) step 4 (ATG2B phosphatidylethanolamine transfer activity) [mutant phenotype: PMID 30843302]
4. phosphatidylethanolamine transfer activity, enabled by ATG2B [direct assay: PMID 31721365]
   1,2-diacyl-sn-glycero-3-phosphoethanolamine zwitterion (located in endoplasmic reticulum membrane) => 1,2-diacyl-sn-glycero-3-phosphoethanolamine zwitterion (located in phagophore) [PMID 31721365]
   occurs in: phagophore assembly site [PMID 30843302]
   part of: autophagosome assembly [PMID 42842923]

Gene products: ATG2B, MOSPD1, MOSPD3, TRAPPC11, WDR45

Model: Autophagosome assembly via ER-anchored ATG2B lipid transfer (Human)
Curated with GO AI HUB. ATG2B transfers PE from the ER to the phagophore (PMID:31721365, PMID:42842923). MOSPD1 and MOSPD3 each recruit ATG2B to the ER via its FFNT motif, but autophagic flux requires both (single KOs impaired; DKO rescued only by co-expression; PMID:42842923); they self-associate and hetero-associate via their transmembrane regions (PMID:33296653), so the ER adaptor is captured as a MOSPD1-MOSPD3 complex. Placeholder: GO:0098796 membrane protein complex, pending a GO term request for 'MOSPD1-MOSPD3 complex'. WDR45/WIPI4 stimulates ATG2B lipid transfer (PMID:31721365); TRAPPC11 is required for recruitment of ATG2B-WIPI4 to isolation membranes (PMID:30843302).